ZC3H18 (Homo sapiens): relations recorded in Comparative Toxicogenomics Database

ZC3H18 is affected by 4,4'-sulfonyldiphenol [PMID 31945527]; FR900359 [PMID 37730182]; N(alpha)-methyl-L-tryptophan [PMID 31054353]; aflatoxin B1 [PMID 22100608]; aristolochic acid A [PMID 33212167]; atrazine [PMID 22378314]; benzo[a]pyrene [PMID 27901495]; butanal [PMID 26079696]; caffeine [PMID 35688186]; cisplatin [PMID 27392435]; coumarin [PMID 35688186]; cylindrospermopsin [PMID 24921660]; dicrotophos [PMID 28302478]; doxorubicin [PMID 29803840]; nickel sulfate [PMID 22714537]; ozone [PMID 35430440]; quercetin [PMID 35688186]; ribonucleotide; sunitinib [PMID 31533062]; valproic acid [PMID 29154799].